Ortholog: endonuclease III related protein
KEGG ortholog K07457

Functional classification
- KEGG Orthology (KO) > Not Included in Pathway or Brite > Unclassified: genetic information processing > Replication and repair

Cross-references
- COG: COG2231
